Ethanolamine degradation in Escherichia coli O8 (strain IAI1)

Class: Amine and polyamine degradation

Member: Ethanolamine ammonia-lyase small subunit, gene eutC (ECIAI1_2497), UniProt B7M7E9, EC 4.3.1.7
  ethanolamine = acetaldehyde + NH4(+) [RHEA:15313]
  Cofactors: adenosylcob(III)alamin
  Location: Bacterial microcompartment
  Evidence for the pathway: by sequence model
